tRNA (cytidine(56)-2'-O)-methyltransferase (gene (GENBANK) CONSERVED HYPOTHETICAL PROTEIN MSM_0932, UniProt A5ULQ9, HMDBP12084); also called tRNA ribose 2'-O-methyltransferase aTrm56

Organism: Methanobrevibacter smithii ATCC 35061
EC: 2.1.1.206
Specific function: Specifically catalyzes the AdoMet-dependent 2'-O-ribose methylation of cytidine at position 56 in tRNAs.
Domains: Trm56 (PF01994)

Associated metabolites:
2'-O-Methylcytidine

Gene Ontology:
Biological process: tRNA nucleoside ribose methylation
Cellular component: cytoplasm
Molecular function: tRNA methyltransferase activity

References:
PMID 17563350